MNXR161173: Phospholipid: diacylglycerol acyltransferase (20:5(5Z,8Z,11Z,14Z,17Z)/20:5(5Z,8Z,11Z,14Z,17Z)/16:0)

Reaction: 1,2-Diacyl-sn-glycerol(20:5(5Z,8Z,11Z,14Z,17Z)/20:5(5Z,8Z,11Z,14Z,17Z)) (MNXM1091561) + Phosphatidylethanolamine(16:1(9Z)/16:0) (MNXM1093856) = Triacylglycerol (20:5(5Z,8Z,11Z,14Z,17Z)/20:5(5Z,8Z,11Z,14Z,17Z)/16:0) (MNXM1094226) + a 1-acyl-sn-glycero-3-phosphoethanolamine (n-C16:1) (MNXM6601)
Not balanced or not checked.
Compounds:
- 1,2-Diacyl-sn-glycerol(20:5(5Z,8Z,11Z,14Z,17Z)/20:5(5Z,8Z,11Z,14Z,17Z)) (MNXM1091561; biggM:12dgr205n3)
- Phosphatidylethanolamine(16:1(9Z)/16:0) (MNXM1093856; biggM:pe1619Z160)
- Triacylglycerol (20:5(5Z,8Z,11Z,14Z,17Z)/20:5(5Z,8Z,11Z,14Z,17Z)/16:0) (MNXM1094226; biggM:tag205n3205n3160)
- a 1-acyl-sn-glycero-3-phosphoethanolamine (n-C16:1) (MNXM6601; metacycM:CPD0-2151), C21H42NO7P, charge 0, SMILES CCCCCCCCC=CCCCCCC(=O)OC[C@@H](O)COP(=O)([O-])OCC[NH3+]

The same reaction in each source database:
- BiGG PLDAGAT_EPA_EPA_PALM_PE_11_c (Phospholipid: diacylglycerol acyltransferase (20:5(5Z,8Z,11Z,14Z,17Z)/20:5(5Z,8Z,11Z,14Z,17Z)/16:0)): 1-Acyl-sn-glycero-3-phosphoethanolamine (n-C16:1) + Triacylglycerol (20:5(5Z,8Z,11Z,14Z,17Z)/20:5(5Z,8Z,11Z,14Z,17Z)/16:0) = 1,2-Diacyl-sn-glycerol(20:5(5Z,8Z,11Z,14Z,17Z)/20:5(5Z,8Z,11Z,14Z,17Z)) + Phosphatidylethanolamine(16:1(9Z)/16:0)
